A human disease entry

[Drugs]
Metreleptin
Tesamorelin acetate

This disease is Lipodystrophy.
KEGG disease H01475
Also called: Lipoatrophy
Category: Inherited metabolic disorder

Lipodystrophies are a group of rare disorders characterized by selectively loss of fat tissue, which can be congential or acquired, and generalized or partial. People with the diseases more frequently appear severe metabolic abnormality including insulin resistance and its associated complications such as diabetes mellitus, hypertriglyceridemia, hepatic steatosis, polycystic ovaries, and acanthosis nigricans. Genetic predisposition to inherited lipodystrophies has been discovered. Compared with them, the causes of the acquired lipodystrophies are still unknown, but mainly related to autoimmune mechanism, medications or other unknown mechanisms.

[Subgroups]
Congential generalized lipodystrophy
Familial partial lipodystrophy
Mandibuloacral dysplasia-associated lipodystrophy
Acquired generalized lipodystrophy
Acquired partial lipodystrophy
HIV-associated lipodystrophy

[Classification]
Human diseases in ICD-11 classification > 14 Diseases of the skin > Skin disorders involving specific cutaneous structures > Disorders of the dermis or subcutis > Disorders of subcutaneous fat > EF01  Lipoatrophy or lipodystrophy

[Comment]
Lipodystrophy can be classified to the following subtypes.
Genetic forms: Congential generalized lipodystrophy (CGL), H00420 Familial partial lipodystrophy (FPL), H00665 Mandibuloacral dysplasia-associated lipodystrophy (MDAL)
Acquired forms: H01474 Acquired generalized lipodystrophy (AGL), Acquired partial, HIV-associated lipodystrophy

[Cross-references]
ICD-11: EF01
MeSH: D008060

[References]
Garg A. Clinical review#: Lipodystrophies: genetic and acquired body fat disorders. J Clin Endocrinol Metab 96:3313-25 (2011) doi:10.1210/jc.2011-1159
Bindlish S et al. Lipodystrophy: Syndrome of severe insulin resistance. Postgrad Med 127:511-6 (2015) doi:10.1080/00325481.2015.1015927
Tchang BG et al. Metreleptin and generalized lipodystrophy and evolving therapeutic perspectives. Expert Opin Biol Ther 15:1061-75 (2015) doi:10.1517/14712598.2015.1052789
